Pathway figure: TGFB/Smad canonical signaling pathway
Paper: Getting ‘Smad' about obesity and diabetes. C K Tan, et al. Nutr Diabetes. 2012 Mar;2(3):e29. PMC3341711, F1
Possible Homo sapiens genes, matched automatically to the figure's text: SMAD2, SMAD3, SMAD4, TF, TGFBR1

Caption: TGF-β/Smad canonical signaling pathway. The TGF-β1 signals through a complex of TGF-β type I (TGFβRI) and type II receptors that recruit and activate intracellular mediator Smads, such as Smad2 and Smad3, which translocate into the nucleus transcriptionally regulate gene expression.
